# PHB, homeobox-leucine zipper protein ATHB-14 (Arabidopsis thaliana)

Lipid-related gene in the LIPID MAPS Proteome Database (LMP010467). Gene ID 818036. UniProt O04291.

Synonyms: ARABIDOPSIS THALIANA HOMEOBOX PROTEIN 14; ATHB-14; ATHB14; PHABULOSA; PHABULOSA 1D; PHB; PHB-1D; T29F13.8; T29F13_8
Alternate names: homeobox-leucine zipper protein ATHB-14
Summary: Dominant PHB mutations cause transformation of abaxial leaf fates into adaxial leaf fates. Encodes a member of HD-Zip family which contains homeodomain-leucine zipper domains and domain similar to a mammalian sterol binding domain. Has overlapping functions with PHAVOLUTA, REVOLUTA and CORONA.
Function: Probable transcription factor involved in the determination of adaxial-abaxial polarity in ovule primordium. Specifies adaxial leaf fates. {ECO:0000269 PubMed:11395776, ECO:0000269 PubMed:15328016, ECO:0000269 PubMed:15598805}.
Induction: Repressed by miR165 and miR166. {ECO:0000269 PubMed:14999284, ECO:0000269 PubMed:16033795, ECO:0000269 PubMed:17237362}.
Similarity: Belongs to the HD-ZIP homeobox family. Class III subfamily. {ECO:0000305}.
Similarity: Contains 1 homeobox DNA-binding domain. {ECO:0000255 PROSITE-ProRule:PRU00108}.
Similarity: Contains 1 START domain. {ECO:0000255 PROSITE- ProRule:PRU00197}.
Subcellular Location: Nucleus {ECO:0000305}.
Subunit: Interacts with ESR1 and ESR2. {ECO:0000269 PubMed:17376809}.
GO function: DNA binding (ISS); lipid binding (IEA); sequence-specific DNA binding transcription factor activity (ISS)
GO process: adaxial/abaxial pattern specification (IMP); cell differentiation (IEA); determination of bilateral symmetry (IMP); integument development (IGI); meristem initiation (IMP); polarity specification of adaxial/abaxial axis (IMP); primary shoot apical meristem specification (IMP); transcription, DNA-templated (IEA)
GO component: nucleus (IDA)
Domains: Homeobox domain; Homeodomain-like; MEKHLA; START-like domain; START_lipid-bd_dom